MNXR195402: O16 antigen polymerase (periplasm)

Reaction: undecaprenyl diphosphate + (O16 antigen)x3 undecaprenyl diphosphate = (O16 antigen)x2 undecaprenyl diphosphate + O16 antigen undecaprenyl diphosphate + 2 H(+)
Mass and charge balanced.
Compounds:
- undecaprenyl diphosphate (MNXM1364680; chebi:53042), C55H92O7P2, charge 0, SMILES CC(C)=CCCC(C)=CCCC(C)=CCCC(C)=CCCC(C)=CCCC(C)=CCCC(C)=CCCC(C)=CCCC(C)=CCCC(C)=CCCC(C)=CCOP(=O)(O)OP(=O)(O)O
- (O16 antigen)x3 undecaprenyl diphosphate (MNXM1371356; biggM:o16a3und), C157H255N3O82P2, charge -2, SMILES CC(=O)NC1C(OC2C(OCC3OC(OC4C(O)C(C)OC(OC5C(O)C(COC6OC(CO)C(O)C(O)C6O)OC(OC6C(OCC7OC(OC8C(O)C(C)OC(OC9C(O)C(COC%10OC(CO)C(O)C(O)C%10O)OC(OP(=O)([O-])OP(=O)([O-])OCC=C(C)CCC=C(C)CCC=C(C)CCC=C(C)CCC=C(C)CCC=C(C)CCC=C(C)CCC=C(C)CCC=C(C)CCC=C(C)CCC=C(C)C)C9NC(C)=O)C8OC(C)=O)C(O)C(O)C7O)OC(C(O)CO)C6O)C5NC(C)=O)C4OC(C)=O)C(O)C(O)C3O)OC(C(O)CO)C2O)OC(COC2OC(CO)C(O)C(O)C2O)C(O)C1OC1OC(C)C(O)C(OC2OC(COC3OC(C(O)CO)C(O)C3O)C(O)C(O)C2O)C1OC(C)=O
- (O16 antigen)x2 undecaprenyl diphosphate (MNXM1371354; biggM:o16a2und), C123H200N2O57P2, charge -2, SMILES CC(=O)NC1C(OC2C(OCC3OC(OC4C(O)C(C)OC(OC5C(O)C(COC6OC(CO)C(O)C(O)C6O)OC(OP(=O)([O-])OP(=O)([O-])OCC=C(C)CCC=C(C)CCC=C(C)CCC=C(C)CCC=C(C)CCC=C(C)CCC=C(C)CCC=C(C)CCC=C(C)CCC=C(C)CCC=C(C)C)C5NC(C)=O)C4OC(C)=O)C(O)C(O)C3O)OC(C(O)CO)C2O)OC(COC2OC(CO)C(O)C(O)C2O)C(O)C1OC1OC(C)C(O)C(OC2OC(COC3OC(C(O)CO)C(O)C3O)C(O)C(O)C2O)C1OC(C)=O
- O16 antigen undecaprenyl diphosphate (MNXM1371990; biggM:o16aund), C89H145NO32P2, charge -2, SMILES CC(=O)NC1C(OP(=O)([O-])OP(=O)([O-])OCC=C(C)CCC=C(C)CCC=C(C)CCC=C(C)CCC=C(C)CCC=C(C)CCC=C(C)CCC=C(C)CCC=C(C)CCC=C(C)CCC=C(C)C)OC(COC2OC(CO)C(O)C(O)C2O)C(O)C1OC1OC(C)C(O)C(OC2OC(COC3OC(C(O)CO)C(O)C3O)C(O)C(O)C2O)C1OC(C)=O
- H(+) (MNXM1; mnx:PROTON), H, charge 1, SMILES [H+]

The same reaction in each source database:
- BiGG O16AP2pp (O16 antigen polymerase (periplasm)): H+ + (O16 antigen)x3 undecaprenyl diphosphate + Undecaprenyl diphosphate = (O16 antigen)x2 undecaprenyl diphosphate + O16 antigen undecaprenyl diphosphate
